SynGO synapse annotation of Myo6
Organism: Mus musculus
Type: Gene Ontology causal activity model
Rationale: Fig.5: Myo6 exists in a complex with the AMPAR, AP-2, and SAP97 in rat brain Fig.6: Sv/sv hippocampal neurons display dysfunctional AMPA-induced AMPAR internalization Fig.7: Sv/sv hippocampal neurons display dysfunctional insulin-induced AMPAR internalization identical to the disruption of clathrin-mediated endocytosis. Experimental description: M&M: Sv/wt (Myo6sv/J) mice were purchased from The Jackson Laboratory For immunohistochemistry 1-yr-old C57/B6J mice (The Jackson Laboratory) were used. C57/B6J mouse brains or Lewis rat brain regions were homogenised and used for PSD fractionations IPs were done by extracts made from adult rat brain.

Annotated activities:
1. activity of Myo6 [cell-based assay, direct assay, immunodetection assay, knockout, wide-field fluorescence microscopy: PMID 15657400]
   part of: postsynaptic neurotransmitter receptor internalization (occurs in glutamatergic synapse (part of hippocampal formation)) [PMID 15657400]

Gene products: Myo6